(2E,6E)-farnesyl diphosphate = (-)-sativene + diphosphate
Rhea reaction RHEA:81539

Left side:
- (2E,6E)-farnesyl diphosphate [2-trans,6-trans-farnesyl diphosphate(3−)]: CHEBI:175763; formula C15H25O7P2, charge -3; SMILES CC(C)=CCC/C(C)=C/CC/C(C)=C/COP(=O)([O-])OP(=O)([O-])[O-]
Right side:
- (-)-sativene [(−)-sativene]: CHEBI:64800; formula C15H24, charge 0; SMILES C=C1[C@@H]2CC[C@H]3[C@@H]2[C@@H](C(C)C)CC[C@@]13C
- diphosphate [diphosphate(3−)]: CHEBI:33019; formula HO7P2, charge -3; SMILES O=P([O-])([O-])OP(=O)([O-])O
Reaction SMILES (left to right): CC(C)=CCC/C(C)=C/CC/C(C)=C/COP(=O)([O-])OP(=O)([O-])[O-]>>[H][C@@]12CC[C@@]3([H])C(=C)[C@]1(C)CC[C@H](C(C)C)[C@@]23[H].O=P([O-])([O-])OP(=O)([O-])O
Status: approved, chemically balanced.

Literature: PMID:38417166
